Organism: Homo sapiens

Regulation collected from pathway and interaction resources:
AR (Androgen receptor) regulates transcription of [this gene product] [HTRIdb; PMID 20610535]
E2F4 (Transcription factor E2F4) regulates transcription of [this gene product] [HTRIdb; PMID 17531812]

Intercellular roles and location: adhesion, cell adhesion, cell surface, intracellular, plasma membrane transmembrane, transmembrane

Target: FAT3
Identifier: Q8TDW7
Protein name: Protocadherin Fat 3